Chst8 (MGI:MGI:1916197)
GO-CAM causal activity model. Organism: Mus musculus.

Annotated activities:
- Chst8 has dermatan 4-sulfotransferase activity [PMID 12944377]
- Chst8 acts causally upstream of or within proteoglycan biosynthetic process [PMID 10988300]
- Chst8 acts causally upstream of or within peptide hormone processing [PMID 10988300]